Leucine degradation

Source: MetaCrop pathway diagram (crop plants)
Compartment: mitochondrion

Processes:
1. S-(3-methylbutanoyl)- dihydrolipoamide-E + CoA <=> lipoamide-E + 3-methylbutanoyl-CoA
   catalysed by: dihydrolipoyllysine-residue (2-methylpropanoyl)transferase (EC 2.3.1.168)
2. 3-methylbutanoyl-CoA + FAD <=> 3-methylbut-2-enoyl-CoA + FADH2
   catalysed by: EC 1.3.99.10 (now EC 1.3.8.4)
3. ATP + HCO3- + 3-methylbut-2-enoyl-CoA <=> ADP + 3-methylglutaconyl-CoA + orthophosphate
   catalysed by: methylcrotonoyl-CoA carboxylase (EC 6.4.1.4)
4. H2O + 3-methylglutaconyl-CoA <=> (S)-3-hydroxy-3-methylglutaryl-CoA
   catalysed by: methylglutaconyl-CoA hydratase (EC 4.2.1.18)
5. (S)-3-hydroxy-3-methylglutaryl-CoA <=> acetyl-CoA + acetoacetate
   catalysed by: hydroxymethylglutaryl-CoA lyase (EC 4.1.3.4)
6. S-(3-methylbutanoyl)- dihydrolipoamide-E + thiamine diphosphate <=> lipoamide-E + 3-methyl-1-hydroxybutyl-thiamin diphosphate
   catalysed by: 3-methyl-2-oxobutanoate dehydrogenase (2-methylpropanoyl-transferring) (EC 1.2.4.4)
7. H+ + NADH + lipoamide-E <=> NAD+ + dihydrolipoamide-E
   catalysed by: dihydrolipoyl dehydrogenase (EC 1.8.1.4)
8. 2-oxoglutarate + L-leucine <=> 4-methyl-2-oxopentanoate + L-glutamate
   catalysed by: branched-chain-amino-acid transaminase (EC 2.6.1.42)
9. 4-methyl-2-oxopentanoate + thiamine diphosphate <=> 3-methyl-1-hydroxybutyl-thiamin diphosphate
   catalysed by: 3-methyl-2-oxobutanoate dehydrogenase (2-methylpropanoyl-transferring) (EC 1.2.4.4)
